DUMP biosynthesis in Shewanella baltica (strain OS195)

Class: Pyrimidine metabolism

Sub-pathway: dUMP from dCTP (dUTP route)
Step 1 of 2: dCTP deaminase, gene dcd (Sbal195_2575), UniProt A9L4F3, EC 3.5.4.13
  dCTP + H2O + H(+) = dUTP + NH4(+) [RHEA:22680]
  Function: Catalyzes the deamination of dCTP to dUTP.
  Evidence for the pathway: by sequence model
Step 2 of 2: Deoxyuridine 5'-triphosphate nucleotidohydrolase, gene dut (Sbal195_0386), UniProt A9KY02, EC 3.6.1.23
  dUTP + H2O = dUMP + diphosphate + H(+) [RHEA:10248]
  Cofactors: Mg(2+)
  Evidence for the pathway: by sequence model
